Curated chemical-gene interactions, Comparative Toxicogenomics Database
Organism: Mus musculus

Interactions in context:
- the compound affects the reaction [Lipopolysaccharides results in increased expression of ALS2 mRNA] (PMID 19339665)
- the compound inhibits the reaction [Lipopolysaccharides results in increased expression of C4BP mRNA] (PMID 24056979)
- the compound promotes the reaction [Lipopolysaccharides results in increased expression of CAT mRNA] (PMID 19339665)
- the compound inhibits the reaction [Poly I-C results in increased secretion of CCL11 protein] (PMID 24056979)
- the compound inhibits the reaction [Poly I-C results in increased secretion of CCL2 protein] (PMID 24056979)
- the compound inhibits the reaction [Lipopolysaccharides results in increased secretion of CCL3 protein] (PMID 19339665, 24056979)
- the compound inhibits the reaction [Poly I-C results in increased secretion of CCL4 protein] (PMID 24056979)
- the compound inhibits the reaction [Poly I-C results in increased secretion of CCL5 protein] (PMID 24056979)
- the compound inhibits the reaction [Lipopolysaccharides results in increased expression of CD40 mRNA] (PMID 24056979)
- the compound inhibits the reaction [Lipopolysaccharides results in decreased expression of CD55 mRNA] (PMID 24056979)
- the compound inhibits the reaction [Lipopolysaccharides results in increased expression of CFB mRNA] (PMID 24056979)
- the compound inhibits the reaction [Lipopolysaccharides results in increased expression of CLEC2D mRNA] (PMID 24056979)
- the compound inhibits the reaction [Lipopolysaccharides results in decreased expression of CLEC7A mRNA] (PMID 24056979)
- the compound inhibits the reaction [Lipopolysaccharides results in decreased expression of CRTAM mRNA] (PMID 24056979)
- the compound inhibits the reaction [Lipopolysaccharides results in increased expression of CSF2 mRNA] (PMID 24056979)
- the compound inhibits the reaction [Lipopolysaccharides results in increased secretion of CSF2 protein] (PMID 19339665, 24056979)
- the compound promotes the reaction [Lipopolysaccharides results in increased expression of CTSB mRNA] (PMID 19339665)
- the compound inhibits the reaction [Lipopolysaccharides results in increased secretion of CXCL9 protein] (PMID 16321413)
- the compound inhibits the reaction [Poly I-C results in increased secretion of CXCL9 protein] (PMID 24056979)
- the compound inhibits the reaction [Lipopolysaccharides results in increased expression of DHX58 mRNA] (PMID 24056979)
- the compound inhibits the reaction [Lipopolysaccharides results in increased expression of EIF2AK2 mRNA] (PMID 24056979)
- the compound inhibits the reaction [Lipopolysaccharides results in decreased expression of EREG mRNA] (PMID 24056979)
- the compound inhibits the reaction [Lipopolysaccharides results in increased expression of FCGR1 mRNA] (PMID 24056979)
- the compound promotes the reaction [Lipopolysaccharides results in increased expression of GAB1 mRNA] (PMID 19339665)
- the compound promotes the reaction [Lipopolysaccharides results in increased expression of GCLM mRNA] (PMID 19339665)
- the compound inhibits the reaction [Lipopolysaccharides results in increased expression of GPX3 mRNA] (PMID 19339665)
- the compound inhibits the reaction [Lipopolysaccharides results in increased expression of HIF1A mRNA] (PMID 19339665)
- the compound promotes the reaction [Lipopolysaccharides results in increased expression of IDH1 mRNA] (PMID 19339665)
- the compound inhibits the reaction [Lipopolysaccharides affects the expression of IFI202B mRNA] (PMID 24056979)
- the compound inhibits the reaction [Lipopolysaccharides affects the expression of IFI203 mRNA] (PMID 24056979)
- the compound inhibits the reaction [Lipopolysaccharides affects the expression of IFI204 mRNA] (PMID 24056979)
- the compound inhibits the reaction [Lipopolysaccharides affects the expression of IFI205 mRNA] (PMID 24056979)
- the compound inhibits the reaction [Lipopolysaccharides affects the expression of IFI47 mRNA] (PMID 24056979)
- the compound inhibits the reaction [Lipopolysaccharides affects the expression of IFIH1 mRNA] (PMID 24056979)
- the compound inhibits the reaction [Lipopolysaccharides affects the expression of IFIT1 mRNA] (PMID 24056979)
- the compound inhibits the reaction [Lipopolysaccharides affects the expression of IFIT2 mRNA] (PMID 24056979)
- the compound inhibits the reaction [Lipopolysaccharides affects the expression of IFIT3 mRNA] (PMID 24056979)
- the compound inhibits the reaction [Lipopolysaccharides results in increased expression of IFNA2 mRNA] (PMID 24056979)
- the compound inhibits the reaction [Lipopolysaccharides results in increased expression of IFNA9 mRNA] (PMID 24056979)
- the compound promotes the reaction [Lipopolysaccharides results in increased expression of IFNB1 mRNA] (PMID 24056979)
- the compound inhibits the reaction [Lipopolysaccharides results in increased expression of IFNG mRNA] (PMID 15933225)
- the compound inhibits the reaction [Lipopolysaccharides results in increased secretion of IFNG protein] (PMID 19339665)
- the compound inhibits the reaction [Lipopolysaccharides affects the expression of IGTP mRNA] (PMID 24056979)
- the compound inhibits the reaction [Lipopolysaccharides affects the expression of IIGP1 mRNA] (PMID 24056979)
- Buthionine Sulfoximine promotes the reaction [the compound promotes the reaction [Lipopolysaccharides results in increased secretion of IL10 protein]] (PMID 19339665)
- [Lipopolysaccharides co-treated with the compound] results in increased expression of IL10 mRNA (PMID 24056979)
- [Lipopolysaccharides co-treated with the compound] results in increased secretion of IL10 protein (PMID 24056979)
- [the compound binds to Copper] promotes the reaction [Lipopolysaccharides results in increased secretion of IL10 protein] (PMID 16321413)
- the compound promotes the reaction [Lipopolysaccharides results in increased expression of IL10 mRNA] (PMID 15933225)
- the compound promotes the reaction [Lipopolysaccharides results in increased expression of IL10 protein] (PMID 15933225)
- the compound promotes the reaction [Lipopolysaccharides results in increased secretion of IL10 protein] (PMID 16321413, 19339665)
- [Nadolol co-treated with Mifepristone] promotes the reaction [the compound promotes the reaction [Lipopolysaccharides results in increased secretion of IL10 protein]] (PMID 16321413)
- the compound inhibits the reaction [Lipopolysaccharides results in increased expression of IL12A mRNA] (PMID 15933225)
- Buthionine Sulfoximine inhibits the reaction [the compound inhibits the reaction [Lipopolysaccharides results in increased secretion of IL12B protein]] (PMID 19339665)
- the compound inhibits the reaction [Lipopolysaccharides results in increased expression of IL12B mRNA] (PMID 15933225, 24056979)
- the compound inhibits the reaction [Lipopolysaccharides results in increased expression of IL12B protein] (PMID 15933225)
- the compound inhibits the reaction [Lipopolysaccharides results in increased secretion of IL12B protein] (PMID 16321413, 19339665, 24056979)
- [Nadolol co-treated with Mifepristone] inhibits the reaction [the compound inhibits the reaction [Lipopolysaccharides results in increased secretion of IL12B protein]] (PMID 16321413)
- the compound inhibits the reaction [Lipopolysaccharides results in increased expression of IL18 mRNA] (PMID 15933225)
- the compound inhibits the reaction [Lipopolysaccharides results in increased expression of IL1A mRNA] (PMID 15933225)
- the compound inhibits the reaction [Lipopolysaccharides results in increased expression of IL1B mRNA] (PMID 15933225, 24056979)
- the compound inhibits the reaction [Lipopolysaccharides results in increased secretion of IL1B protein] (PMID 19339665, 24056979)
- Buthionine Sulfoximine inhibits the reaction [the compound inhibits the reaction [Lipopolysaccharides results in increased secretion of IL6 protein]] (PMID 19339665)
- the compound inhibits the reaction [Lipopolysaccharides results in increased secretion of IL6 protein] (PMID 19339665)
- the compound inhibits the reaction [Lipopolysaccharides results in increased expression of IRF3 mRNA] (PMID 24056979)
- the compound inhibits the reaction [Lipopolysaccharides affects the expression of IRF4 mRNA] (PMID 24056979)
- the compound inhibits the reaction [Lipopolysaccharides affects the expression of IRF5 mRNA] (PMID 24056979)
- the compound inhibits the reaction [Lipopolysaccharides results in increased expression of IRF7 mRNA] (PMID 24056979)
- the compound inhibits the reaction [Lipopolysaccharides results in increased expression of IRGM1 mRNA] (PMID 24056979)
- the compound inhibits the reaction [Lipopolysaccharides affects the expression of IRGM2 mRNA] (PMID 24056979)
- the compound inhibits the reaction [Lipopolysaccharides results in increased expression of ISG15 mRNA] (PMID 24056979)
- the compound inhibits the reaction [Lipopolysaccharides results in increased expression of KLRK1 mRNA] (PMID 24056979)
- the compound inhibits the reaction [Lipopolysaccharides results in increased expression of MALT1 mRNA] (PMID 24056979)
- the compound inhibits the reaction [Lipopolysaccharides results in increased phosphorylation of MAPK1 protein] (PMID 15933225)
- the compound inhibits the reaction [Lipopolysaccharides results in increased phosphorylation of MAPK14 protein] (PMID 15933225)
- the compound inhibits the reaction [Lipopolysaccharides results in increased phosphorylation of MAPK3 protein] (PMID 15933225)
- the compound inhibits the reaction [Lipopolysaccharides results in increased phosphorylation of MAPK8 protein] (PMID 15933225)
- the compound inhibits the reaction [Lipopolysaccharides results in decreased expression of MASP1 mRNA] (PMID 24056979)
- the compound inhibits the reaction [Lipopolysaccharides results in increased expression of MBL2 mRNA] (PMID 24056979)
- the compound inhibits the reaction [Lipopolysaccharides results in increased expression of MIF mRNA] (PMID 15933225)
- the compound inhibits the reaction [Lipopolysaccharides results in increased expression of MTF1 mRNA] (PMID 19339665)
- the compound inhibits the reaction [Lipopolysaccharides results in increased expression of MX1 mRNA] (PMID 24056979)
- the compound inhibits the reaction [Lipopolysaccharides results in increased expression of MX2 mRNA] (PMID 24056979)
- the compound inhibits the reaction [Lipopolysaccharides results in increased expression of MYD88 mRNA] (PMID 24056979)
- the compound inhibits the reaction [Lipopolysaccharides results in decreased expression of MYO1F mRNA] (PMID 24056979)
- the compound inhibits the reaction [Lipopolysaccharides results in increased expression of NFKB1 mRNA] (PMID 24056979)
- the compound inhibits the reaction [Lipopolysaccharides results in increased expression of NOD1 mRNA] (PMID 24056979)
- the compound inhibits the reaction [Lipopolysaccharides results in increased expression of OAS1A mRNA] (PMID 24056979)
- the compound promotes the reaction [Lipopolysaccharides results in increased expression of PPP1R15B mRNA] (PMID 19339665)
- the compound promotes the reaction [Lipopolysaccharides results in increased expression of PRDX1 mRNA] (PMID 19339665)
- the compound inhibits the reaction [Lipopolysaccharides results in increased expression of PRNP mRNA] (PMID 19339665)
- the compound inhibits the reaction [Lipopolysaccharides results in increased expression of PSMB5 mRNA] (PMID 19339665)
- the compound inhibits the reaction [Lipopolysaccharides results in increased expression of RIGI mRNA] (PMID 24056979)
- the compound inhibits the reaction [Lipopolysaccharides results in increased expression of RIPK2 mRNA] (PMID 24056979)
- the compound inhibits the reaction [Lipopolysaccharides results in increased expression of SOD2 mRNA] (PMID 19339665)
- the compound promotes the reaction [Lipopolysaccharides results in increased expression of SRXN1 mRNA] (PMID 19339665)
- the compound inhibits the reaction [Lipopolysaccharides results in increased expression of STAT1 mRNA] (PMID 24056979)
- the compound inhibits the reaction [Lipopolysaccharides results in increased expression of STAT5A mRNA] (PMID 24056979)
- the compound inhibits the reaction [Lipopolysaccharides results in increased expression of TIRAP mRNA] (PMID 24056979)
- the compound inhibits the reaction [Lipopolysaccharides results in increased expression of TLR3 mRNA] (PMID 24056979)
- the compound inhibits the reaction [Lipopolysaccharides results in increased secretion of TNF protein] (PMID 19339665)
- the compound inhibits the reaction [Lipopolysaccharides affects the expression of TOR1AIP2 mRNA] (PMID 24056979)
- the compound promotes the reaction [Lipopolysaccharides results in increased expression of TXNRD2 mRNA] (PMID 19339665)
- the compound promotes the reaction [Lipopolysaccharides results in increased expression of XPA mRNA] (PMID 19339665)

Compound: methyldithiocarbamate (MeSH C008435)
